Fcgr3 (MGI:MGI:95500)
Organism: Mus musculus
Type: Gene Ontology causal activity model

Annotated activities:
- Fcgr3 has IgG binding [mutant phenotype: PMID 9834201]
- Fcgr3 has IgG receptor activity [mutant phenotype: PMID 9743367]
- Fcgr3 acts causally upstream of or within cell surface receptor signaling pathway [mutant phenotype: PMID 8769481]
- Fcgr3 acts causally upstream of or within serotonin secretion [direct assay: PMID 8552190]
- Fcgr3 acts causally upstream of or within phagocytosis, engulfment [mutant phenotype: PMID 9834201]
- Fcgr3 acts causally upstream of or within neutrophil chemotaxis [mutant phenotype: PMID 11420040]
- Fcgr3 acts causally upstream of or within positive regulation of tumor necrosis factor production [mutant phenotype: PMID 10229794]
- Fcgr3 acts causally upstream of or within positive regulation of type III hypersensitivity [mutant phenotype: PMID 8769481]
- Fcgr3 acts causally upstream of or within mast cell activation [mutant phenotype: PMID 8769481]
- Fcgr3 acts causally upstream of or within positive regulation of type IIa hypersensitivity [mutant phenotype: PMID 11911824]
- Fcgr3 acts causally upstream of or within positive regulation of type I hypersensitivity [mutant phenotype: PMID 8769481]
- Fcgr3 acts causally upstream of or within antigen processing and presentation of exogenous peptide antigen via MHC class I [mutant phenotype: PMID 11911824]
- Fcgr3 acts causally upstream of or within phagocytosis, recognition [mutant phenotype: PMID 8769481]
- Fcgr3 acts causally upstream of or within regulation of immune response [mutant phenotype: PMID 11911824]
- Fcgr3 acts causally upstream of or within antibody-dependent cellular cytotoxicity [mutant phenotype: PMID 8769481]
- Fcgr3 acts causally upstream of or within positive regulation of phagocytosis [mutant phenotype: PMID 9834201]
Other statements:
- Fcgr3 (located in external side of plasma membrane) [direct assay: PMID 19360001]